L-lysine biosynthesis via DAP pathway in Rhizobium leguminosarum bv. trifolii (strain WSM2304)

Class: Amino-acid biosynthesis

Sub-pathway: LL-2,6-diaminopimelate from (S)-tetrahydrodipicolinate (succinylase route)
Step 1 of 3: 2,3,4,5-tetrahydropyridine-2,6-dicarboxylate N-succinyltransferase, gene dapD (Rleg2_0062), UniProt B5ZN24, EC 2.3.1.117
  (S)-2,3,4,5-tetrahydrodipicolinate + succinyl-CoA + H2O = (S)-2-succinylamino-6-oxoheptanedioate + CoA [RHEA:17325]
  Location: Cytoplasm
  Evidence for the pathway: by sequence model
Step 3 of 3: Succinyl-diaminopimelate desuccinylase, gene dapE (Rleg2_0061), UniProt B5ZN23, EC 3.5.1.18
  N-succinyl-(2S,6S)-2,6-diaminopimelate + H2O = (2S,6S)-2,6-diaminopimelate + succinate [RHEA:22608]
  Cofactors: Zn(2+), Co(2+)
  Evidence for the pathway: by sequence model

Sub-pathway: DL-2,6-diaminopimelate from LL-2,6-diaminopimelate
Step 1 of 1: Diaminopimelate epimerase, gene dapF (Rleg2_3748), UniProt B5ZTH4, EC 5.1.1.7
  (2S,6S)-2,6-diaminopimelate = meso-2,6-diaminopimelate [RHEA:15393]
  Location: Cytoplasm
  Evidence for the pathway: by sequence model
